ent-kaurene biosynthesis I

Organisms with evidence: Populus trichocarpa, Arabidopsis thaliana, Zea mays, Cucurbita maxima, Oryza sativa, Zea mays
Source: PlantCyc 17.0

Identifier: PWY-5032
Pathway class: Gibberellin and Gibberellin Precursor Biosynthesis
Part of: superpathway of gibberellin biosynthesis; kauralexin biosynthesis; superpathway of gibberellin GA₁₂ biosynthesis
Linked pathways: ent-kaurene -> gibberellin A₁₂ biosynthesis
Expected taxonomic range: Viridiplantae; Fungi
References: PMID 16668684, 16307364, 16236158

Summary:
General information: The biosynthesis of ent-kaurene represents the first committed step in the biosynthesis of gibberellins in the terpenoid biosynthesis. As diterpenoids, gibberellins are synthesized from the geranylgeranyl diphosphate (GGPP), which is also an essential precursor in the biosynthesis of several isoprenoids necessary for plant growth and development such as carotenoids, prenyl quinines, chlorophylls and formation of geranygeranylated proteins. GGPP synthase catalyzes the condensation of IPP (originating, in plants, from the plastidic methylerythritol phosphate pathway I) with an allylic prenyl diphosphate FPP to give GGPP. Cyclization of the linear GGPP to the tetracyclic ent-kaurene occurs in two steps; first GGPP is converted to the bicyclic compound ent-copalyl diphosphate by an enzyme called copalyl diphosphate synthase (CPS) which is then converted to ent-kaurene by an ent-kaurene synthase (KS). In Arabidopsis, these enzymes have been shown to be localized in plastids. In the fungi Gibberella fujikuroi and Phaeosphaeria spp. CPS and KS activities reside in the same protein, albeit in separate catalytic sites [PMID 9268298, 10644675, 10803977]. In plants, however, both activities are carried by two separate enzymes. In Arabidopsis CPS transcripts are present in much lower quantities than those of KS transcripts, indicating that CPS may act as a bottle-neck regulator functioning as a branch point in terpenoid biosynthesis, and committing to the synthesis of ent-kaurenoids and GAs.

Steps:
1. geranylgeranyl pyrophosphate => (-)-ent-copalyl pyrophosphate (EC 5.5.1.13; 5.5.1.13-RXN)
   enzyme: ent-copalyl diphosphate synthase [Setaria italica], encoded by Seita.9G351400, Seita.9G262400, Seita.2G144900, Seita.1G203600
   enzyme: ent-copalyl diphosphate synthase [Zea mays], encoded by Zm00001eb167120
   enzyme: ent-copalyl diphosphate synthase, encoded by Pavir.9KG170400, Pavir.3KG444700, Pavir.1KG339400, Pavir.9NG385700
   enzyme: ent-copalyl diphosphate synthase [Oryza sativa], encoded by CPS1; evidence: PMID 15341631. Note: The OsCPS1 gene isolated from Oryza sativa encodes an ent-copalyl diphosphate synthase (ent-CPD synthase). This recombinant enzyme expressed as a GST-fusion in E.coli was shown to convert geranylgeranyl diphosphate (GGDP) into ent-copalyl diphosphate. Unlike the other ent-copalyl diphosphate synthase encoded by OsCyc2, which is apparently involved in phytoalexins biosynthesis, OsCPS1 is involved in gibberellins biosynthesis [PMID 15341631, 15075394].
   enzyme: ent-copalyl diphosphate synthase [Oryza sativa], encoded by Cyc2 (CYC2); evidence: PMID 15341631. Note: The OsCyc2 gene isolated from Oryza sativa encodes an ent-copalyl diphosphate synthase (ent-CPD synthase). This recombinant enzyme expressed as a GST-fusion in E.coli was shown to convert geranylgeranyl diphosphate (GGDP) into ent-copalyl diphosphate. Unlike the other ent-copalyl diphosphate synthase encoded by OsCPS1, which is apparently involved in gibberellins biosynthesis, OsCyc2 is involved in phytoalexins biosynthesis.
   enzyme: ent-copalyl pyrophosphate synthase [Zea mays], encoded by Zm00001d032961; evidence: PMID 7696880
   enzyme: ent-copalyl diphosphate synthase [Arabidopsis thaliana], encoded by CPS (AT4G02780); evidence: PMID 12805613, 7994182. Note: The Arabidopsis thaliana ga1 mutants are male-sterile dwarfs whose mutant phenotypes can be restored by application of exogenous gibberellin (GA). These mutants contain reduced levels of GAs and the ent-kaurene synthase activity in cell-free preparations from ga1 mutants is very low compared to wild-type. The functional study of the CPS (GA1) demonstrated that the protein encoded by this gene has ent-kaurene synthase A activity, which is responsible for the conversion of geranylgeranyl diphosphate (GGPP) into ent-kaurene biosynthesis intermediate: copalyl diphosphate (CPP). The gene was expressed in E.coli where it was shown to convert GGPP into CPP.
   enzyme: ent-copalyl diphosphate synthase [Zea mays], encoded by cpps2. Note: CPPS2, aka AN2 is an ent-copalyl diphosphate (ent-CPP) synthase from maize that has been functionally characterized following expression in E.coli and partial purification. The sequence associated with this enzyme was obtained from a maize inbred variety known as CO387 [PMID 16307364, 21402917]. A related CPPS protein, AN1 [anther ear1) from maize also has this enzymatic activity (Genbank Ref_Seq: NM_001111859, UniProt Q41771). However, while AN1 appears to be involved largely in gibberellin metabolism, CPPS2 is more likely to serve in the production of defense compounds, such as the kauralexins, because its transcript levels are upregulated in response to the fungal pathogens Fusarium graminearum, Ustilago maydis, and Rhizopus microsporus[PMID 18564380, 16307364, 21402917].
   enzyme: ent-kaurene synthase [Physcomitrium patens], encoded by CPS/KS; evidence: PMID 17064690. Note: A cDNA clone was isolated from the moss Physcomitrella patens and recombinantly expressed and characterized. The expressed protein is a bifunctional enzyme with similarity to the fungal bifunctional copalyl diphosphate synthase (CPS) and ent-kaurene synthase (KS). This enzyme catalyzes the conversion of all-trans-geranyl-geranyl diphosphate into ent-16-a-hydroxy-kaurene without the formation of the intermediate copalyl diphosphate as observed in higher plants. By mutation complementation studies, it was shown that the enzyme sequence has the signature motifs DVDD and DDYFD. The DVDD motif has the CPS actvity and the DDYFD has the KS activity.
2. (-)-ent-copalyl pyrophosphate => pyrophosphate + ent-kaurene (EC 4.2.3.19; 4.2.3.19-RXN)
   enzyme: ent-kaurene synthase [Fragaria x ananassa], gene not recorded (protein FXAC_11G13021.T1)
   enzyme: ent-kaurene synthase [Arabidopsis thaliana], encoded by KS1 (AT1G79460); evidence: PMID 11722763, 9536043, 12805613. Note: The Arabidopsis thaliana ga2-1 mutant is a non-germinating, extreme dwarf whose mutant phenotypes is similar to that observed for the strong ga1 alleles and can be restored by exogenous application of ent-kaurene. Cell-free preparations from ga2 mutant siliques lack ent-kaurene synthase activity. The functional study of the KS1 gene (also known as GA2) demonstrated that the protein (AtKS1) encoded by this gene has ent-kaurene synthase B activity, which is responsible for the conversion of copalyl diphosphate (CPP) into ent-kaurene. The gene was expressed in E.coli where it was shown to convert a significant amount of CPP into ent-kaurene.
   enzyme: ent-kaurene synthase [Setaria italica], encoded by Seita.7G233500, Seita.7G233600
   enzyme: ent-kaurene synthase [Zea mays], encoded by TPS1; evidence: PMID 12481088. Note: The TPS1 gene was isolated from a maize EST library based on sequence similarities with terpene synthases from other species. This gene was characterized by heterologous expression in Escherichia coli where it was shown to encode a terpene synthase. The bacterial extract containing the heterologous protein was incubated in the presence of geranyl diphosphate, (2E,6E)-farnesyl diphosphate and geranylgeranyl diphosphate. The enzyme did not accept geranylgeranyl diphosphate as substrate. In the presence of (2E,6E)-farnesyl diphosphate, the enzyme produces three acyclic sesquiterpenes: (2E,6E)-farnesol (45%), (3R,6E)-nerolidol (29%) and (E)-β-farnesene (26%). In the presence of geranyl diphosphate, the enzyme produces two acyclic monoterpenes: (3R)-linalool and geraniol. A chiral analysis of linalool showed that it was almost exclusively in its (3R)-enantiomeric form. Divalent cations are required for activity. Mg2+ and Mn2+ ions gave substantial activity (the highest activity was obtained with Mg2+ at 5 mM). The respective Km values for Mg2+ and Mn2+ are 470 and 26 μM.
   enzyme: ent-kaurene synthase, encoded by Pavir.7NG404900, Pavir.7KG337500
   enzyme: ent-kaurene synthase [Cucurbita maxima], encoded by KSB; evidence: PMID 15287973. Note: As part of a preliminary survey of orphan enzymatic activities performed in the summer of 2004 by Pouliot et al., this protein was confirmed to catalyze an enzymatic orphan for which no sequence information was initially believed to be available ('orphan activity'). See.

Genes (22): Seita.9G351400, Zm00001eb167120, Pavir.9KG170400, Pavir.3KG444700, CPS1, Cyc2, Seita.9G262400, Zm00001d032961, Pavir.1KG339400, Pavir.9NG385700, CPS, cpps2, CPS/KS, Seita.2G144900, Seita.1G203600, KS1, Seita.7G233500, TPS1, Seita.7G233600, Pavir.7NG404900, Pavir.7KG337500, KSB
